EC 1.14.99.68: 4-aminobenzoate N-oxygenase

Class: Oxidoreductases (EC 1.-.-.-) > Acting on paired donors, with incorporation or reduction of molecular oxygen. The oxygen incorporated need not be derived from O2 (EC 1.14.-.-) > Miscellaneous (EC 1.14.99.-)
Reaction catalysed:
- 4-aminobenzoate + AH2 + 2 O2 = 4-nitrobenzoate + A + 2 H2O
Rhea reactions: 4-aminobenzoate + AH2 + 2 O2 = 4-nitrobenzoate + A + 2 H2O (RHEA:58888)
Comments:
- The enzyme, characterized from the bacterium Streptomyces thioluteus, catalyzes an early step in the biosynthesis of the antibiotic aureothin.
- It contains a carboxylate-bridged binuclear non-heme iron cluster.
- The native electron donor has not been identified, but is likely an iron-sulfur protein.
- The reaction mechanism involves formation of an extremely stable peroxo intermediate that catalyzes three two-electron oxidations via a hydroxylamine and dihydroxylamine intermediates. cf. EC 1.14.99.67.
Cofactors recorded on its proteins: Fe(2+) (1)
Pathways recorded on its proteins:
- Antibiotic biosynthesis (1)

Swiss-Prot proteins (1 in 1 organisms):
- Streptomyces thioluteus: aurF (Q70KH9)
